Organism: Clostridia-3
Source: RegPrecise 3
Regulator type: Transcription factor
Genomes: Clostridium bolteae ATCC BAA-613 (3 genes); Bryantella formatexigens DSM 14469 (3 genes); Bacteroides pectinophilus ATCC 43243 (1 genes); Eubacterium rectale ATCC 33656 (3 genes); Eubacterium eligens ATCC 27750 (3 genes); Roseburia intestinalis L1-82 (3 genes); Blautia hansenii DSM 20583 (3 genes); Clostridiales bacterium 1_7_47_FAA (3 genes)
Most common sites: AACTGTATTAATATACTTAATACAGAT, AGGTGTACTAACATGAATAATACACTT, AACTGTATTAATCGTACTAATACAGTT, AGGTGTATCACGTTGGATAGTACACTG, AACTGTACTAATTAACATAGTACAGTT, GACCGTATGATAGAAAATAGTACGGTT

Regulated gene orthologs, most conserved first:
- ytrA (Transcriptional regulator, GntR family): 8 of 8 genomes (CLOBOL_00493, BRYFOR_04902, BACPEC_03005, EUBREC_2290, EUBELI_00141, ROSINTL182_02006, BLAHAN_02527, Cbac1_010100025257)
- ytrB (ABC-type multidrug transport system, ATPase component): 7 of 8 genomes (CLOBOL_00492, BRYFOR_04903, EUBREC_2289, EUBELI_00142, ROSINTL182_02007, BLAHAN_02526, Cbac1_010100025262)
- ytrD (ABC-type transport system, permease component): 7 of 8 genomes (CLOBOL_00491, BRYFOR_04904, EUBREC_2288, EUBELI_00143, ROSINTL182_02008, BLAHAN_02525, Cbac1_010100025267)

Regulog: YtrA - Clostridia-3
Biological process: Multidrug resistance; Multidrug efflux; Antibiotic resistance
Regulator family: GntR/Others
